Curated chemical-gene interactions, Comparative Toxicogenomics Database
Organism: organism not stated

The compound binds to protein:
- PPARA (PMID 18274627)

The compound results in increased activity of protein:
- PPARA (PMID 16023994)

Interactions in context:
- the compound binds to and results in increased activity of PPARA protein (PMID 14982965)

Compound: fenofibric acid (MeSH C006012)
